CCL17
Organism: Homo sapiens
Identifier: Q92583
Protein name: C-C motif chemokine 17

Regulation collected from pathway and interaction resources:
1. Signalling regulators without a cited paper, each activates CCL17: IFNG, STAT6, TP63 [Wang]
2. Signalling regulators without a cited paper, each inhibits CCL17: NFKB1 [Wang]
3. STAT6 (Signal transducer and activator of transcription 6) induces transcription of CCL17 [CytReg, DoRothEA-A, HTRI, HTRIdb, TRRUST, DoRothEA confidence A; PMID 16810739, 18191727, 25824485]
4. BCL6 (B-cell lymphoma 6 protein) induces transcription of CCL17 [CytReg; PMID 21801248]
5. RELA (Transcription factor p65) induces transcription of CCL17 [CytReg; PMID 19122653]
6. RELB (Transcription factor RelB) induces transcription of CCL17 [CytReg; PMID 19122653]
7. Transcription factors without a cited paper, each regulates transcription of CCL17: NFKB1 [KEGG, ReMap, DoRothEA confidence B]
8. Small molecules without a cited paper, each acts on CCL17: 5460769, 5743 [CancerDrugsDB]
9. Binding partners, no direction known: CCL17 [HINT, HPRD; PMID 12499558, 12832759, 35217625]; FOS [KEGG]; VCAM1 [HPRD, InnateDB; PMID 12193695]

Intercellular roles and location: extracellular, ligand, secreted